Pathway figure: Inhibition of Wnt/Beta-Catenin Signaling by a Soluble Collagen-Derived Frizzled Domain Interacting with Wnt3a and the Receptors Frizzled 1 and 8
Paper: Inhibition of Wnt/β-Catenin Signaling by a Soluble Collagen-Derived Frizzled Domain Interacting with Wnt3a and the Receptors Frizzled 1 and 8. Ismaïl Hendaoui, et al. PLoS One. 2012;7(1):e30601. PMC3267734, F8
Possible Homo sapiens genes, matched automatically to the figure's text: WNT3A, WNT9B, WNT1, WNT6, WNT2B, WNT10A, WNT11, WNT5B, WNT9A, WNT3, WNT16, WNT4, WNT5A, WNT10B, WNT2, FZD10, FZD7, FZD3, FZD1, FZD8, WNT8A, FZD9, FZD6, WNT7A, FZD2, FZD4, WNT8B, WNT7B, FZD5

Caption: High: in the absence of FZC18, Wnt3a increases β-catenin signaling. Low: FZC18 binds Wnt3a and FZD receptors, blocking Wnt/β-catenin pathway activation in an SFRP-like mode of action. Rescued: FZC18 inhibitory effects can be partially rescued by increasing the number of FZD receptors at the cell surface.
